Curated chemical-gene interactions, Comparative Toxicogenomics Database (part 3 of 4)
Organism: Homo sapiens

- [the compound deficiency co-treated with Methotrexate] results in decreased expression of NDC80 mRNA (PMID 24657277)
- [Ethanol co-treated with the compound] results in increased expression of NDRG1 mRNA (PMID 23378141)
- [the compound deficiency co-treated with Methotrexate] results in increased expression of NECTIN4 mRNA (PMID 24657277)
- [the compound deficiency co-treated with Methotrexate] results in decreased expression of NEIL3 mRNA (PMID 24657277)
- [the compound co-treated with Arsenic] results in increased expression of NFE2L2 mRNA (PMID 35490796)
- [Vitamin B 6 co-treated with Vitamin B 12 co-treated with the compound] inhibits the reaction [[Air Pollutants results in increased abundance of Particulate Matter] which results in decreased expression of NFE2L2 protein] (PMID 37263574)
- [the compound deficiency co-treated with Methotrexate] results in increased expression of NFKB2 mRNA (PMID 24657277)
- the compound inhibits the reaction [Homocysteine results in increased phosphorylation of and results in increased activity of NFKBIA protein] (PMID 16845898)
- U 0126 inhibits the reaction [the compound results in increased phosphorylation of NFKBIA protein] (PMID 26056802)
- [the compound deficiency co-treated with Methotrexate] results in increased expression of NIPAL4 mRNA (PMID 24657277)
- [Ethanol co-treated with the compound] results in decreased expression of NNAT mRNA (PMID 23378141)
- [the compound co-treated with NG-Nitroarginine Methyl Ester] results in decreased expression of NOS3 protein (PMID 28624453)
- the compound inhibits the reaction [cobaltous chloride affects the phosphorylation of NOS3 protein] (PMID 28624453)
- the compound inhibits the reaction [Homocysteine results in decreased expression of and results in decreased activity of NOS3 protein] (PMID 17357445)
- the compound inhibits the reaction [Oxygen deficiency results in decreased expression of NOS3 protein] (PMID 26906511)
- Decitabine inhibits the reaction [the compound results in increased expression of NOTCH1 protein] (PMID 39617304)
- trichostatin A inhibits the reaction [the compound results in increased expression of NOTCH1 protein] (PMID 39617304)
- the compound affects the reaction [Cisplatin affects the expression of NOTCH4 mRNA] (PMID 16898872)
- the compound inhibits the reaction [Oxygen deficiency results in increased expression of NOX4 protein] (PMID 26906511)
- [Ethanol co-treated with the compound] results in decreased expression of NQO1 mRNA (PMID 23378141)
- [Vitamin B 6 co-treated with Vitamin B 12 co-treated with the compound] inhibits the reaction [[Air Pollutants results in increased abundance of Particulate Matter] which results in decreased expression of NQO1 protein] (PMID 37263574)
- [the compound deficiency co-treated with Methotrexate] results in increased expression of NR1D1 mRNA (PMID 24657277)
- [Ethanol co-treated with the compound] results in increased expression of NRP2 mRNA (PMID 23378141)
- the compound affects the reaction [Cisplatin affects the expression of NTHL1 mRNA] (PMID 16898872)
- [the compound deficiency co-treated with Methotrexate] results in increased expression of NUAK2 mRNA (PMID 24657277)
- [the compound deficiency co-treated with Methotrexate] results in decreased expression of NUF2 mRNA (PMID 24657277)
- [the compound deficiency co-treated with Methotrexate] results in decreased expression of NUSAP1 mRNA (PMID 24657277)
- the compound inhibits the reaction [Arsenic results in decreased expression of OGG1 mRNA] (PMID 35490796)
- [the compound deficiency co-treated with Methotrexate] results in decreased expression of OIP5 mRNA (PMID 24657277)
- [Ethanol co-treated with the compound] results in increased expression of OLFM3 mRNA (PMID 23378141)
- [Ethanol co-treated with the compound] results in increased expression of OLIG3 mRNA (PMID 23378141)
- [Ethanol co-treated with the compound] results in increased expression of OR5P3 mRNA (PMID 23378141)
- [Ethanol co-treated with the compound] results in increased expression of ORM2 mRNA (PMID 23378141)
- [the compound co-treated with Ethanol] results in decreased expression of OTX2 mRNA (PMID 25566775)
- [Ethanol co-treated with the compound] results in increased expression of P3H2 mRNA (PMID 23378141)
- [Ethanol co-treated with the compound] results in increased expression of P4HA1 mRNA (PMID 23378141)
- [Ethanol co-treated with the compound] results in increased expression of P4HA2 mRNA (PMID 23378141)
- [Ethanol co-treated with the compound] results in increased expression of PAM mRNA (PMID 23378141)
- [the compound deficiency co-treated with Methotrexate] results in decreased expression of PARPBP mRNA (PMID 24657277)
- [the compound deficiency co-treated with Methotrexate] results in decreased expression of PBK mRNA (PMID 24657277)
- [the compound co-treated with Ethanol] results in decreased expression of PCDHB14 mRNA (PMID 25566775)
- [Ethanol co-treated with the compound] results in decreased expression of PCK2 mRNA (PMID 23378141)
- [the compound deficiency co-treated with Methotrexate] results in decreased expression of PCLAF mRNA (PMID 24657277)
- PDGFRA 5' UTR SNP affects the susceptibility to the compound (PMID 29546377)
- the compound affects the reaction [Cisplatin affects the expression of PFDN5 mRNA] (PMID 16898872)
- [Ethanol co-treated with the compound] results in increased expression of PFKFB3 mRNA (PMID 23378141)
- [Ethanol co-treated with the compound] results in increased expression of PFKFB4 mRNA (PMID 23378141)
- [Ethanol co-treated with the compound] results in increased expression of PLEKHA2 mRNA (PMID 23378141)
- [the compound deficiency co-treated with Methotrexate] results in decreased expression of PLK1 mRNA (PMID 24657277)
- [Ethanol co-treated with the compound] results in increased expression of PLOD2 mRNA (PMID 23378141)
- [Ethanol co-treated with the compound] results in increased expression of POFUT4 mRNA (PMID 23378141)
- [the compound deficiency co-treated with Methotrexate] results in decreased expression of POGLUT3 mRNA (PMID 24657277)
- [the compound deficiency co-treated with Methotrexate] results in decreased expression of POLE2 mRNA (PMID 24657277)
- [Ethanol co-treated with the compound] results in increased expression of PPFIA4 mRNA (PMID 23378141)
- [the compound deficiency co-treated with Methotrexate] results in increased expression of PPP1R15A mRNA (PMID 24657277)
- [the compound deficiency co-treated with Methotrexate] results in decreased expression of PRC1 mRNA (PMID 24657277)
- [the compound deficiency co-treated with Methotrexate] results in decreased expression of PRIM1 mRNA (PMID 24657277)
- [the compound deficiency co-treated with Methotrexate] results in decreased expression of PRR11 mRNA (PMID 24657277)
- [Ethanol co-treated with the compound] results in increased expression of PRTG mRNA (PMID 23378141)
- [Ethanol co-treated with the compound] results in increased expression of PTCH1 mRNA (PMID 23378141)
- [Ethanol co-treated with the compound] results in decreased expression of PTCH2 mRNA (PMID 23378141)
- the compound inhibits the reaction [aluminum maltolate results in increased expression of PTEN protein] (PMID 27113042)
- [the compound co-treated with Arsenic] affects the expression of PTGS2 mRNA (PMID 35490796)
- the compound inhibits the reaction [Arsenic results in decreased methylation of PTGS2 promoter] (PMID 35490796)
- the compound inhibits the reaction [cobaltous chloride results in increased expression of PTGS2 mRNA] (PMID 28624453)
- the compound inhibits the reaction [cobaltous chloride results in increased expression of PTGS2 protein] (PMID 28624453)
- NG-Nitroarginine Methyl Ester inhibits the reaction [the compound inhibits the reaction [cobaltous chloride results in increased expression of PTGS2 mRNA]] (PMID 28624453)
- NG-Nitroarginine Methyl Ester inhibits the reaction [the compound inhibits the reaction [cobaltous chloride results in increased expression of PTGS2 protein]] (PMID 28624453)
- [Ethanol co-treated with the compound] results in increased expression of PTPRB mRNA (PMID 23378141)
- [Ethanol co-treated with the compound] results in increased expression of RBM14 mRNA (PMID 23378141)
- alpha-cyano-(3,4-dihydroxy)-N-benzylcinnamide promotes the reaction [the compound inhibits the reaction [Oxygen deficiency results in increased expression of RELA protein]] (PMID 29685624)
- the compound inhibits the reaction [Oxygen deficiency results in increased expression of RELA protein] (PMID 29685624)
- the compound promotes the reaction [RELA protein binds to TP53 promoter] (PMID 26056802)
- [the compound deficiency co-treated with Methotrexate] results in decreased expression of RFC4 mRNA (PMID 24657277)
- AG 1879 inhibits the reaction [the compound results in decreased activity of RHOA protein] (PMID 23178654)
- the compound affects the reaction [Cisplatin affects the expression of RHOC mRNA] (PMID 16898872)
- [Ethanol co-treated with the compound] results in increased expression of RORA mRNA (PMID 23378141)
- the compound affects the reaction [Cisplatin affects the expression of RPS5 mRNA] (PMID 16898872)
- [Ethanol co-treated with the compound] results in increased expression of RRAGB mRNA (PMID 23378141)
- [the compound deficiency co-treated with Methotrexate] results in decreased expression of RRM2 mRNA (PMID 24657277)
- [the compound deficiency co-treated with Methotrexate] results in increased expression of RRP12 mRNA (PMID 24657277)
- [the compound deficiency co-treated with Methotrexate] results in increased expression of SAT1 mRNA (PMID 24657277)
- [Ethanol co-treated with the compound] results in increased expression of SCNN1A mRNA (PMID 23378141)
- [Choline co-treated with Vitamin B 12 co-treated with the compound] results in increased expression of SERPINE1 mRNA (PMID 30116142)
- [Choline co-treated with Vitamin B 12 co-treated with the compound] results in increased methylation of SERPINE1 gene (PMID 30116142)
- the compound inhibits the reaction [Methotrexate results in increased expression of SERPINE1 mRNA] (PMID 31170432)
- [the compound deficiency co-treated with Methotrexate] results in increased expression of SERTAD1 mRNA (PMID 24657277)
- [Ethanol co-treated with the compound] results in decreased expression of SESN2 mRNA (PMID 23378141)
- [the compound deficiency co-treated with Methotrexate] results in increased expression of SESN2 mRNA (PMID 24657277)
- [Ethanol co-treated with the compound] results in increased expression of SFRP1 mRNA (PMID 23378141)
- [the compound deficiency co-treated with Methotrexate] results in decreased expression of SGO2 mRNA (PMID 24657277)
- [the compound deficiency co-treated with Methotrexate] results in increased expression of SH2D2A mRNA (PMID 24657277)
- the compound inhibits the reaction [sodium arsenite results in increased expression of and results in increased phosphorylation of SHC1 protein] (PMID 33360347)
- the compound inhibits the reaction [sodium arsenite results in increased expression of SHC1 protein] (PMID 26537450)
- [the compound deficiency co-treated with Methotrexate] results in decreased expression of SHCBP1 mRNA (PMID 24657277)
- [Ethanol co-treated with the compound] results in increased expression of SHISA3 mRNA (PMID 23378141)
- [the compound deficiency co-treated with Methotrexate] results in decreased expression of SIM1 mRNA (PMID 24657277)
- the compound inhibits the reaction [sodium arsenite results in decreased expression of SIRT1 protein] (PMID 33360347)
- [the compound deficiency co-treated with Methotrexate] results in decreased expression of SKA3 mRNA (PMID 24657277)
- [the compound deficiency co-treated with Methotrexate] results in decreased expression of SKP2 mRNA (PMID 24657277)
- [4,4'-Diisothiocyanostilbene-2,2'-Disulfonic Acid results in decreased activity of SLC19A1 protein] which results in decreased uptake of the compound (PMID 17034785)
- [4-Acetamido-4'-isothiocyanatostilbene-2,2'-disulfonic Acid results in decreased activity of SLC19A1 protein] which results in decreased uptake of the compound (PMID 17034785)
- [5-methyltetrahydrofolate results in decreased activity of SLC19A1 protein] which results in decreased uptake of the compound (PMID 17034785)
- [Indomethacin results in decreased activity of SLC19A1 protein] which results in decreased uptake of the compound (PMID 17034785)
- [Methotrexate results in decreased activity of SLC19A1 protein] which results in decreased uptake of the compound (PMID 17034785)
- SLC19A1 gene SNP affects the abundance of the compound (PMID 17325736)
- SLC19A1 gene SNP affects the uptake of and affects the localization of the compound (PMID 16750224)
- SLC19A1 protein results in increased uptake of the compound (PMID 16900951)
- [Ethanol co-treated with the compound] results in increased expression of SLC27A2 mRNA (PMID 23378141)
- [Ethanol co-treated with the compound] results in increased expression of SLC2A1 mRNA (PMID 23378141)
- 4,4'-Diisothiocyanostilbene-2,2'-Disulfonic Acid inhibits the reaction [SLC46A1 protein results in increased transport of the compound] (PMID 17475902)
- 5-methyltetrahydrofolate inhibits the reaction [SLC46A1 protein results in increased transport of the compound] (PMID 17475902)
- Leucovorin inhibits the reaction [SLC46A1 protein results in increased transport of the compound] (PMID 17475902)
- Methotrexate inhibits the reaction [SLC46A1 protein results in increased transport of the compound] (PMID 17475902)
- SLC46A1 protein results in increased transport of the compound (PMID 17129779, 17446347, 17475902)
- Sulfobromophthalein inhibits the reaction [SLC46A1 protein results in increased transport of the compound] (PMID 17475902)
- [Ethanol co-treated with the compound] results in increased expression of SLC5A9 mRNA (PMID 23378141)
- the compound inhibits the reaction [TGFB1 protein results in increased phosphorylation of SMAD3 protein] (PMID 29380373)
- [the compound deficiency co-treated with Methotrexate] results in increased expression of SNHG12 mRNA (PMID 24657277)
- [Ethanol co-treated with the compound] results in increased expression of SNRPA1 mRNA (PMID 23378141)
- [the compound co-treated with Arsenic] affects the expression of SOCS3 mRNA (PMID 35490796)
- the compound inhibits the reaction [Arsenic results in decreased methylation of SOCS3 promoter] (PMID 35490796)
- the compound inhibits the reaction [sodium arsenite results in decreased expression of SP1 protein] (PMID 33360347)
- [the compound deficiency co-treated with Methotrexate] results in decreased expression of SPAG5 mRNA (PMID 24657277)
- [the compound deficiency co-treated with Methotrexate] results in decreased expression of SPC24 mRNA (PMID 24657277)
- [the compound deficiency co-treated with Methotrexate] results in decreased expression of SPC25 mRNA (PMID 24657277)
- [Ethanol co-treated with the compound] results in increased expression of SPRY1 mRNA (PMID 23378141)
- [Ethanol co-treated with the compound] results in decreased expression of SPRY4 mRNA (PMID 23378141)
- [Ethanol co-treated with the compound] results in increased expression of SSTR1 mRNA (PMID 23378141)
- [Ethanol co-treated with the compound] results in increased expression of STARD9 mRNA (PMID 23378141)
- alpha-cyano-(3,4-dihydroxy)-N-benzylcinnamide inhibits the reaction [the compound results in increased phosphorylation of STAT3 protein] (PMID 25841994)
- alpha-cyano-(3,4-dihydroxy)-N-benzylcinnamide promotes the reaction [the compound inhibits the reaction [Oxygen deficiency results in increased phosphorylation of STAT3 protein]] (PMID 29685624)
- the compound inhibits the reaction [Oxygen deficiency results in increased phosphorylation of STAT3 protein] (PMID 29685624)
- the compound results in increased activity of and results in increased phosphorylation of STAT3 protein (PMID 25841994)
- [Ethanol co-treated with the compound] results in increased expression of STC1 mRNA (PMID 23378141)
- the compound inhibits the reaction [Methotrexate results in increased expression of and results in increased activity of SULT1A1 protein] (PMID 15986412)
- the compound inhibits the reaction [Methotrexate results in increased expression of SULT1A1 mRNA] (PMID 15986412)
- the compound inhibits the reaction [Methotrexate results in increased expression of and results in increased activity of SULT1E1 protein] (PMID 15986412)
- the compound inhibits the reaction [Methotrexate results in increased expression of and results in increased activity of SULT2A1 protein] (PMID 15986412)
- the compound inhibits the reaction [Methotrexate results in increased expression of SULT2A1 mRNA] (PMID 15986412)
- [the compound deficiency co-treated with Methotrexate] results in decreased expression of TACC3 mRNA (PMID 24657277)
- [Ethanol co-treated with the compound] results in increased expression of TAS2R10 mRNA (PMID 23378141)
- [Ethanol co-treated with the compound] results in increased expression of TAS2R43 mRNA (PMID 23378141)
- [Ethanol co-treated with the compound] results in increased expression of TAS2R46 mRNA (PMID 23378141)
- [Ethanol co-treated with the compound] results in increased expression of TAS2R50 mRNA (PMID 23378141)
- [the compound deficiency co-treated with Methotrexate] results in increased expression of TES mRNA (PMID 24657277)
- [Ethanol co-treated with the compound] results in decreased expression of THY1 mRNA (PMID 23378141)
- [Ethanol co-treated with the compound] results in increased expression of TIMP3 mRNA (PMID 23378141)
- [the compound deficiency co-treated with Methotrexate] results in decreased expression of TMEM106C mRNA (PMID 24657277)
- [the compound deficiency co-treated with Methotrexate] results in decreased expression of TMEM71 mRNA (PMID 24657277)
- [the compound deficiency co-treated with Methotrexate] results in decreased expression of TMEM97 mRNA (PMID 24657277)
- [Ethanol co-treated with the compound] results in decreased expression of TMT1A mRNA (PMID 23378141)
- alpha-cyano-(3,4-dihydroxy)-N-benzylcinnamide promotes the reaction [the compound inhibits the reaction [Oxygen deficiency results in increased expression of TNF mRNA]] (PMID 29685624)
- alpha-cyano-(3,4-dihydroxy)-N-benzylcinnamide promotes the reaction [the compound inhibits the reaction [Oxygen deficiency results in increased secretion of TNF protein]] (PMID 29685624)
- [Choline co-treated with Vitamin B 12 co-treated with the compound] results in decreased expression of TNF mRNA (PMID 30116142)
- [Choline co-treated with Vitamin B 12 co-treated with the compound] results in decreased secretion of TNF protein (PMID 30116142)
- the compound inhibits the reaction [Oxygen deficiency results in increased expression of TNF mRNA] (PMID 26974319, 29685624)
- the compound inhibits the reaction [Oxygen deficiency results in increased secretion of TNF protein] (PMID 26974319, 29685624)
- [the compound affects the susceptibility to Pemetrexed] which affects the expression of TNFAIP3 mRNA (PMID 22975265)
- [the compound affects the susceptibility to Pemetrexed] which affects the expression of TNFRSF9 mRNA (PMID 22975265)
- [the compound deficiency co-treated with Methotrexate] results in increased expression of TNFRSF9 mRNA (PMID 24657277)
- [the compound deficiency co-treated with Methotrexate] results in decreased expression of TOP2A mRNA (PMID 24657277)
- AG 1879 inhibits the reaction [the compound results in increased expression of TP53 protein] (PMID 26056802)
- caffeic acid phenethyl ester inhibits the reaction [the compound results in increased expression of TP53 protein] (PMID 26056802)
- the compound affects the reaction [Homocysteine affects the expression of TP53 mRNA] (PMID 29250709)
- the compound affects the reaction [Homocysteine affects the expression of TP53 protein] (PMID 29250709)
- [the compound co-treated with Methyl Methanesulfonate] results in decreased expression of TP53 mRNA (PMID 30581319)
- the compound inhibits the reaction [aluminum maltolate results in increased expression of TP53 protein] (PMID 27113042)
- the compound inhibits the reaction [Methotrexate results in increased expression of TP53 mRNA] (PMID 22183962)
- U 0126 inhibits the reaction [the compound results in increased expression of TP53 protein] (PMID 26056802)
- [the compound deficiency co-treated with Methotrexate] results in increased expression of TP53I3 mRNA (PMID 24657277)
- [Ethanol co-treated with the compound] results in increased expression of TRA2A mRNA (PMID 23378141)
- [the compound affects the susceptibility to Pemetrexed] which affects the expression of TRAF1 mRNA (PMID 22975265)
- [the compound deficiency co-treated with Methotrexate] results in increased expression of TRAF1 mRNA (PMID 24657277)
- [Ethanol co-treated with the compound] results in increased expression of TRAF5 mRNA (PMID 23378141)
- [the compound deficiency co-treated with Methotrexate] results in increased expression of TRIB3 mRNA (PMID 24657277)
- [the compound deficiency co-treated with Methotrexate] results in decreased expression of TRIP13 mRNA (PMID 24657277)
- the compound affects the reaction [Cisplatin affects the expression of TUBA1A mRNA] (PMID 16898872)
- [the compound deficiency co-treated with Methotrexate] results in decreased expression of UBE2C mRNA (PMID 24657277)
- [Ethanol co-treated with the compound] results in decreased expression of UCP2 mRNA (PMID 23378141)
- [Ethanol co-treated with the compound] results in decreased expression of UHRF1 mRNA (PMID 23378141)
- [the compound deficiency co-treated with Methotrexate] results in decreased expression of UHRF1 mRNA (PMID 24657277)
- [Ethanol co-treated with the compound] results in increased expression of USP53 mRNA (PMID 23378141)
- [Ethanol co-treated with the compound] results in increased expression of VEGFA mRNA (PMID 23378141)
- the compound inhibits the reaction [dimethyloxallyl glycine results in increased expression of VEGFA mRNA] (PMID 26974319)
- [Ethanol co-treated with the compound] results in increased expression of VIPR2 mRNA (PMID 23378141)
- [Ethanol co-treated with the compound] results in decreased expression of VTRNA1-1 mRNA (PMID 23378141)
- [the compound deficiency co-treated with Methotrexate] results in decreased expression of WDR76 mRNA (PMID 24657277)
- [Ethanol co-treated with the compound] results in increased expression of WNK1 mRNA (PMID 23378141)
- [Ethanol co-treated with the compound] results in increased expression of WSB1 mRNA (PMID 23378141)
- the compound inhibits the reaction [Benzo(a)pyrene results in decreased expression of XPA mRNA] (PMID 30020114)
- the compound inhibits the reaction [Benzo(a)pyrene results in decreased expression of XPC mRNA] (PMID 30020114)
- the compound inhibits the reaction [Arsenic results in decreased expression of XRCC1 mRNA] (PMID 35490796)
- [Ethanol co-treated with the compound] results in increased expression of ZBTB20 mRNA (PMID 23378141)
- [Ethanol co-treated with the compound] results in decreased expression of ZCCHC12 mRNA (PMID 23378141)
- [Ethanol co-treated with the compound] results in increased expression of ZNF117 mRNA (PMID 23378141)
- [Ethanol co-treated with the compound] results in increased expression of ZNF292 mRNA (PMID 23378141)
- [Ethanol co-treated with the compound] results in increased expression of ZNF404 mRNA (PMID 23378141)
- [Ethanol co-treated with the compound] results in increased expression of ZNF487 mRNA (PMID 23378141)
- [the compound deficiency co-treated with Methotrexate] results in increased expression of ZNF79 mRNA (PMID 24657277)

Effects on cell and tissue processes:
- the compound affects the reaction [Homocysteine affects apoptotic process], in Human Umbilical Vein Endothelial Cells (PMID 29250709)
- [the compound deficiency co-treated with tert-Butylhydroperoxide] results in decreased apoptotic process, in Placenta, Epithelial Cells, Cell Line, Tumor (PMID 29425713)
- the compound inhibits the reaction [aluminum maltolate results in increased apoptotic process], in Neurons, Cell Line, Tumor (PMID 27113042)
- the compound inhibits the reaction [Oxygen deficiency results in increased apoptotic process], in Human Umbilical Vein Endothelial Cells (PMID 26906511)
- the compound results in increased apoptotic process, in MCF-7 Cells (PMID 23219837)
- CADM1 protein affects the reaction [the compound results in decreased cell chemotaxis], in Nasopharynx, Cell Line, Tumor (PMID 29070520)
- the compound results in decreased cell chemotaxis, in Nasopharynx, Cell Line, Tumor (PMID 29070520)
- FOLR1 protein affects the reaction [the compound results in decreased cell chemotaxis], in Nasopharynx, Cell Line, Tumor (PMID 29070520)
- the compound results in increased cell death, in Killer Cells, Natural (PMID 28724658)
- the compound affects the reaction [Homocysteine affects cell growth], in Human Umbilical Vein Endothelial Cells (PMID 29250709)
- [the compound co-treated with tert-Butylhydroperoxide] results in decreased cell growth, in Placenta, Epithelial Cells, Cell Line, Tumor (PMID 29425713)
- [the compound deficiency co-treated with tert-Butylhydroperoxide] results in decreased cell growth, in Placenta, Epithelial Cells, Cell Line, Tumor (PMID 29425713)
- AG 1879 inhibits the reaction [the compound results in decreased cell migration], in Human Umbilical Vein Endothelial Cells (PMID 23178654)
- ARHGAP35 protein affects the reaction [the compound results in decreased cell migration], in Human Umbilical Vein Endothelial Cells (PMID 23178654)
- CADM1 protein affects the reaction [the compound results in decreased cell migration], in Nasopharynx, Cell Line, Tumor (PMID 29070520)
- the compound results in decreased cell migration, in Human Umbilical Vein Endothelial Cells (PMID 23178654)
- the compound results in decreased cell migration, in Nasopharynx, Cell Line, Tumor (PMID 29070520)

Compound: Folic Acid (MeSH D005492)
